Left side:
- imidazole-4-acetaldehyde: CHEBI:27398; formula C5H6N2O, charge 0; SMILES O=CCc1c[nH]cn1
- NAD(+) [NAD(1−)]: CHEBI:57540; formula C21H26N7O14P2, charge -1; SMILES NC(=O)c1ccc[n+]([C@@H]2O[C@H](COP(=O)([O-])OP(=O)([O-])OC[C@H]3O[C@@H](n4cnc5c(N)ncnc54)[C@H](O)[C@@H]3O)[C@@H](O)[C@H]2O)c1
- H2O [water]: CHEBI:15377; formula H2O, charge 0; SMILES O
Right side:
- imidazole-4-acetate [imidazol-4-ylacetate]: CHEBI:57969; formula C5H5N2O2, charge -1; SMILES O=C([O-])Cc1c[nH]cn1
- NADH [NADH(2−)]: CHEBI:57945; formula C21H27N7O14P2, charge -2; SMILES NC(=O)C1=CN([C@@H]2O[C@H](COP(=O)([O-])OP(=O)([O-])OC[C@H]3O[C@@H](n4cnc5c(N)ncnc54)[C@H](O)[C@@H]3O)[C@@H](O)[C@H]2O)C=CC1
- 2 x H(+) [hydron]: CHEBI:15378; formula H, charge 1; SMILES [H+]
Reaction SMILES (left to right): O=CCC1=CNC=N1.NC(=O)C1=CC=C[N+]([C@@H]2O[C@H](COP(=O)([O-])OP(=O)([O-])OC[C@H]3O[C@@H](N4C=NC5=C4N=CN=C5N)[C@H](O)[C@@H]3O)[C@@H](O)[C@H]2O)=C1.[H]O[H]>>O=C([O-])CC1=CNC=N1.NC(=O)C1=CN([C@@H]2O[C@H](COP(=O)([O-])OP(=O)([O-])OC[C@H]3O[C@@H](N4C=NC5=C4N=CN=C5N)[C@H](O)[C@@H]3O)[C@@H](O)[C@H]2O)C=CC1.[H+].[H+]
Status: approved, chemically balanced.

Enzymes curated in Swiss-Prot (6 proteins, 6 organisms):
- Homo sapiens (Human): ALDH9A1, 4-trimethylaminobutyraldehyde dehydrogenase (P49189; experimental; PMID:1799975)
- Bos taurus (Bovine): ALDH9A1, 4-trimethylaminobutyraldehyde dehydrogenase (Q2KJH9; by similarity)
- Mus musculus (Mouse): Aldh9a1, 4-trimethylaminobutyraldehyde dehydrogenase (Q9JLJ2; by similarity)
- Pongo abelii (Sumatran orangutan) (Pongo pygmaeus abelii): ALDH9A1, 4-trimethylaminobutyraldehyde dehydrogenase (Q5R8A4; by similarity)
- Rattus norvegicus (Rat): Aldh9a1, 4-trimethylaminobutyraldehyde dehydrogenase (Q9JLJ3; by similarity)
- Sus scrofa (Pig): ALDH9A1, 4-trimethylaminobutyraldehyde dehydrogenase (Q29228; by similarity)

Literature: PMID:2071588

These participants make up RHEA:31059: imidazole-4-acetaldehyde + NAD(+) + H2O = imidazole-4-acetate + NADH + 2 H(+)
Gene Ontology function: GO:0004029 aldehyde dehydrogenase (NAD+) activity
Cross-references: MetaCyc RXN-10089; KEGG R04065
Specific form of: an aldehyde + NAD(+) + H2O = a carboxylate + NADH + 2 H(+) (RHEA:16185)
